MNXR199830: reaction in the MetaNetX namespace

Reaction: ADP-6''-amino-6''-deoxy-D-glycero-alpha-D-galacto-heptose (MNXM1559734) + 3-N-methylgalacamine (MNXM1559735) = 2'-epi-hygromycin C (MNXM1559736) + H(+) (MNXM1) + ADP (MNXM40333)
Mass and charge balanced.

The same reaction in each source database:
- MetaCyc RXN-23142: 3-N-methylgalacamine + ADP-6''-amino-6''-deoxy-D-glycero-alpha-D-galacto-heptose => 2'-epi-hygromycin C + ADP + H+
